MNXR191770: reaction in the MetaNetX namespace

Reaction: (2R)-4-(dimethylsulfaniumyl)-2-hydroxybutanoate + 2 Acceptor + H2O = CO2 + S,S-dimethyl-beta-propiothetin + 2 a reduced two electron carrier
Not balanced or not checked.
EC numbers: 1.17.99

The same reaction in each source database:
- MetaCyc RXN-9755: (2R)-4-(dimethylsulfaniumyl)-2-hydroxybutanoate + H2O + 2 an oxidized electron carrier => dimethylsulfoniopropanoate + CO2 + 2 a reduced two electron carrier
- ModelSEED rxn43206: H2O + 2 Acceptor + 4-dimethylsulfonio-2-hydroxybutyrate = CO2 + DMSP + 2 Donor-H2
